Regulated entity: MARCHF11
Type: protein
Organism: Homo sapiens
Identifier: A6NNE9
Protein name: E3 ubiquitin-protein ligase MARCHF11

Curated causal relations that act on it:
- Ub:E2 (complex: E2 conjugating enzyme, Ubiquitin) up-regulates the activity of MARCHF11 by ubiquitination.
  Evidence (PMID 34199813; Homo sapiens): The ubiquitination process is mediated sequentially by three classes of enzymes consisting of a Ub-activating enzyme E1, a Ub-conjugating enzyme E2, and a Ub ligase E3. Ub is first activated by E1 in an adenosine 5′-triphosphate (ATP)-dependent manner t